Voltage-gated and SOCE co-exist in cardiomyocytes
STIM1/Orai1-mediated SOCE: current perspectives and potential roles in cardiac function and pathology. Helen E. Collins, et al. Am J Physiol Heart Circ Physiol. 2013 Aug 15;305(4):H446-H458. PMC3891250, F4

Voltage-gated and SOCE co-exist in cardiomyocytes. In cardiomyocytes, upon depolarization Ca2+ enters the myocyte through L-type Ca2+ channels (LTCC) located on the plasma membrane, which are in close proximity to the Ryanodine receptors (RyR) in the SR membrane. The RyR sense the local increase in cytosolic Ca2+, which triggers Ca2+ induced Ca2+ release (CICR) from the SR to initiate contraction. Following contraction, cytosolic Ca2+ levels are reduced by Ca2+ re-entry into the SR via sarco(endo)plasmic reticulum Ca2+-ATPase (SERCA) or through plasma membrane Ca2+ channels, such as the Na+-Ca2+ exchanger (NCX) or the plasma membrane Ca2+ ATPase (PMCA). It is now clear that SOCE pathways co-exist in cardiomyocytes with the traditional voltage-gated Ca2+ channels. In response to binding of agonists, such as endothelin (ET-1), ANG II, and phenylephrine (PE) to their respective G protein-coupled receptors (GPRC), the resulting inositol 1,4,5-triphosphate (IP3) binds to inositol 1,4,5-triphosphate receptor (IP3R) located on the ER/SR membrane causing ER/SR Ca2+ release. This decline in ER/SR Ca2+ content is sensed by STIM1, which then undergoes oligomerization and activates Orai1, resulting in Ca2+ entry. The resulting, sustained Ca2+ entry activates downstream pathways such as the calcineurin/NFAT pathway, driving transcriptional pathways such as hypertrophic signaling.
